Aspulvinone E
KEGG compound C02006
Also called: (5Z)-4-Hydroxy-3-(4-hydroxyphenyl)-5-[(4-hydroxyphenyl)methylene]-2(5H)-furanone

[Properties]
Formula: C17H12O5
Exact mass: 296.0685
Mol weight: 296.27

[Reactions]
2 Dimethylallyl diphosphate + Aspulvinone E <=> 2 Diphosphate + Aspulvinone H (R03799, EC 2.5.1.35)

[Cross-references]
CAS: 49637-60-7
PubChem: 5102
ChEBI: 17704
NIKKAJI: J10.369A
